MNXR177724: RXN0-6371.c

Reaction: a reduced two electron carrier (MNXM36) + Aldonic-Acids (MNXM728359) = Aldoses (MNXM491171) + Acceptor (MNXM8975) + H2O (WATER)
Not balanced or not checked.
Compounds:
- a reduced two electron carrier (MNXM36; metacycM:Donor-H2), H4*, charge 0, SMILES [H][*]([H])([H])[H]
- Aldonic-Acids (MNXM728359; seedM:cpd22322), C2H2O3*, charge -1, SMILES [*]C(O)C(=O)[O-]
- Aldoses (MNXM491171; seedM:cpd22323), C2H3O2*, charge 0, SMILES [*]C(O)C=O
- Acceptor (MNXM8975; keggC:C00028)
- H2O (WATER; mnx:WATER), H2O, charge 0, SMILES [H]O[H]
EC numbers: 1.1.5.-

The same reaction in each source database:
- ModelSEED rxn26390 (RXN0-6371.c): H2O + Acceptor + Aldoses = Aldonic-Acids + Donor-H2
- ModelSEED rxn26391 (RXN0-6371.p): H2O + Acceptor + Aldoses = Aldonic-Acids + Donor-H2
